UreR regulon
Pseudomonas putida KT2440, RegPrecise 3

Regulator family: GntR/Others
Regulator locus tag: PP2254
Regulog: UreR - Pseudomonadaceae
Regulator type: Transcription factor
Size: 2 genes in 1 operons
Method: comparative genomics reconstruction; positions are relative to the first gene's start codon

Regulated operons:
- dctA-ureR. Sites: ACTGGTCAGACCGGT at -160 (score 5.7); ACCGGTAAGACCACA at -85 (score 4.8). Genes: dctA (PP2255): C4-dicarboxylate transport protein; ureR (PP2254): Transcriptional regulator, GntR family.
